BRCA1-A complex
Organism: Mus musculus
Complex Portal accession: CPX-4702
Also called: BRCA1-RAP80 complex

Deubiquitinase complex that predominantly binds polyubiquitin chains and specifically recognizes Lys-63-linked ubiquitinated histones H2A and H2afx (P27661) at DNA lesions sites, and targets the BRCA1-BARD1 heterodimer (CPX-4701) to sites of DNA damage at double-strand breaks (DSBs). Critical for G2-M checkpoint control in response to ionising radiation, to ensure that entry into mitosis is transiently inhibited to avoid aberrant chromosome segregation.

Properties: pSPxF motif of Abraxas1 binds in a cleft formed at the junction of two Brca1 C-terminal (BRCT) domains in a two-anchor mode and the structural integrity of both binding sites is essential for peptide recognition. Abraxas1 C terminus S402 is phosphorylated in response to ionizing radiation (IR). Phosphorylated S402 promotes formation of a stable dimer of Brca1 - Abraxas1 complex. Brcc3 and Uimc1 (Rap80) are the driver subunits for its Lys63-specific deubiquitination activity.

Gene Ontology: Lys63-specific deubiquitinase activity (GO:0061578); mitotic G2/M transition checkpoint (GO:0044818); nucleus (GO:0005634); BRCA1-A complex (GO:0070531); K63-linked polyubiquitin modification-dependent protein binding (GO:0070530); regulation of DNA repair (GO:0006282)

Components:
zinc(2+) (CHEBI:29105)
the complex BRCA1-BARD1 complex (CPX-4701)
Brcc3 (Lys-63-specific deubiquitinase BRCC36, UniProt P46737)
Babam1 (BRISC and BRCA1-A complex member 1, UniProt Q3UI43)
Uimc1 (BRCA1-A complex subunit RAP80, UniProt Q5U5Q9)
Abraxas1 (BRCA1-A complex subunit Abraxas 1, UniProt Q8BPZ8)
Babam2 (BRISC and BRCA1-A complex member 2, UniProt Q8K3W0)

All protein subunits: Abraxas1, Babam1, Babam2, Bard1, Brca1, Brcc3, Uimc1
EC: 3.4.19
Evidence: biological system reconstruction evidence based on inference from background scientific knowledge used in manual assertion (ECO:0005547)
References: PMID 20656689, PMID 25400280, PMID 22369660, PMID 26778126